SCNN1A
Organism: Homo sapiens
Identifier: P37088
Protein name: Epithelial sodium channel subunit alpha

Regulation collected from pathway and interaction resources:
1. NEDD4L (E3 ubiquitin-protein ligase NEDD4-like) inhibits SCNN1A [BioGRID, HINT, HPRD, KEGG, LMPID, Lit-BM-17, SIGNOR; PMID 14556380, 17502380, 26651153, 11244092, 16416336, 18322022, 18498246, 15328345, 16844684, 18701608, 15586017]
2. AR (Androgen receptor) activates SCNN1A [SPIKE; PMID 17721441]
3. SGK1 (Serine/threonine-protein kinase Sgk1) activates SCNN1A [REACH, Wang; PMID 18308722]
4. Signalling regulators without a cited paper, each inhibits SCNN1A: FGF7, HMGA2 [Wang]
5. NR3C1 (Glucocorticoid receptor) induces transcription of SCNN1A [DoRothEA-A, ENCODE-proximal, ExTRI, GEREDB, HOCOMOCO, HTRI, HTRIdb, JASPAR, NTNU.Curated, TRRUST, DoRothEA confidence A; PMID 10212217, 10419459, 11266509, 11390395]
6. NR3C2 (Mineralocorticoid receptor) induces transcription of SCNN1A [ExTRI, JASPAR, KEGG, DoRothEA confidence C; PMID 19567370, 20054001, 24026182, 24062694]
7. AR (Androgen receptor) induces transcription of SCNN1A [DoRothEA-A, DoRothEA-reviews, HTRIdb, TFactS, DoRothEA confidence A; PMID 16172422, 17721441, 20610535]
8. SP1 (Transcription factor Sp1) induces transcription of SCNN1A [ExTRI, GEREDB, NTNU.Curated, SIGNOR; PMID 12684058, 23804453, 23926181]
9. HMGA2 (High mobility group protein HMGI-C) represses transcription of SCNN1A [ExTRI, SIGNOR; PMID 11390395]
10. MLLT3 (Protein AF-9) induces transcription of SCNN1A [TRRUST; PMID 18528488]
11. NR1I2 (Nuclear receptor subfamily 1 group I member 2) induces transcription of SCNN1A [HTRI, HTRIdb, DoRothEA confidence D; PMID 19129222]
12. PPARG (Peroxisome proliferator-activated receptor gamma) induces transcription of SCNN1A [ExTRI, NTNU.Curated; PMID 22169011]
13. SMAD4 (SMAD family member 4) induces transcription of SCNN1A [ExTRI, NTNU.Curated; PMID 18045816]
14. SP3 (Transcription factor Sp3) induces transcription of SCNN1A [ExTRI, GEREDB, SIGNOR; PMID 12684058]
15. hsa-miR-125b targets the mRNA of SCNN1A [miRTarBase; PMID 25173609]
16. Binding partners, no direction known: NEDD4 [BioGRID, DOMINO, HINT, HPRD, IntAct, Lit-BM-17, SPIKE; PMID 23665454, 28471472, 11359767, 10642508, 11244092, 12167593, 26685112, 10212229]; SCNN1B [BioGRID, HINT, HPRD, Lit-BM-17; PMID 27903760, 21775436, 22526458, 30251954, 32729833, 8986818]; SCNN1G [HINT, HPRD, IntAct; PMID 16423824, 21775436, 30251954, 32729833, 10409621]; UBE2I [HPRD, SPIKE; PMID 14556380, 16713569]; WWP2 [HPRD, SPIKE; PMID 12167593, 16713569]

Intercellular roles and location: cell surface, extracellular, intracellular, ion channel, plasma membrane, receptor, transmembrane, transmembrane predicted, transporter